ZNF135 (Homo sapiens): relations recorded in Comparative Toxicogenomics Database

ZNF135 is affected by 17beta-estradiol [PMID 20823114]; Resveratrol [PMID 12569576]; acrylamide [PMID 32763439]; benzo[a]pyrene [PMID 27901495]; bucladesine [PMID 20823114]; cadmium atom [PMID 35301059]; disodium selenite [PMID 18175754]; medroxyprogesterone acetate [PMID 20823114]; niclosamide [PMID 36318118]; sodium arsenite [PMID 34032870]; sunitinib [PMID 31533062]; valproic acid [PMID 25979313, 29154799].